Signalling family: CD70 signalling
Organism: Mus musculus
Source: CellChatDB v2

Ligand -> receptor pairs (+ joins subunits):
1. Cd70 -> Cd27 (secreted signaling; KEGG: mmu04060)

Ligand-side genes: Cd70 (CD70 antigen)
Receptor genes: Cd27 (CD27 antigen)